RHEA:78603: (3S)-hydroxyoctadecanoyl-CoA = (2E)-octadecenoyl-CoA + H2O

Left side:
- (3S)-hydroxyoctadecanoyl-CoA [(3S)-3-hydroxyoctadecanoyl-CoA(4−)]: CHEBI:87561; formula C39H66N7O18P3S, charge -4; SMILES CCCCCCCCCCCCCCC[C@H](O)CC(=O)SCCNC(=O)CCNC(=O)[C@H](O)C(C)(C)COP(=O)([O-])OP(=O)([O-])OC[C@H]1O[C@@H](n2cnc3c(N)ncnc32)[C@H](O)[C@@H]1OP(=O)([O-])[O-]
Right side:
- (2E)-octadecenoyl-CoA [trans-2-octadecenoyl-CoA(4−)]: CHEBI:71412; formula C39H64N7O17P3S, charge -4; SMILES CCCCCCCCCCCCCCC/C=C/C(=O)SCCNC(=O)CCNC(=O)[C@H](O)C(C)(C)COP(=O)([O-])OP(=O)([O-])OC[C@H]1O[C@@H](n2cnc3c(N)ncnc32)[C@H](O)[C@@H]1OP(=O)([O-])[O-]
- H2O [water]: CHEBI:15377; formula H2O, charge 0; SMILES O
Reaction SMILES (left to right): CCCCCCCCCCCCCCC[C@H](O)CC(=O)SCCNC(=O)CCNC(=O)[C@H](O)C(C)(C)COP(=O)([O-])OP(=O)([O-])OC[C@H]1O[C@@H](N2C=NC3=C2N=CN=C3N)[C@H](O)[C@@H]1OP(=O)([O-])[O-]>>CCCCCCCCCCCCCCC/C=C/C(=O)SCCNC(=O)CCNC(=O)[C@H](O)C(C)(C)COP(=O)([O-])OP(=O)([O-])OC[C@H]1O[C@@H](N2C=NC3=C2N=CN=C3N)[C@H](O)[C@@H]1OP(=O)([O-])[O-].[H]O[H]
Status: approved, chemically balanced.
Gene Ontology function: GO:0018812 3-hydroxyacyl-CoA dehydratase activity
Specific form of: a long-chain (3S)-3-hydroxy fatty acyl-CoA = a long-chain (2E)-enoyl-CoA + H2O (RHEA:78915)

Enzymes curated in Swiss-Prot (4 proteins, 4 organisms):
- Homo sapiens (Human): HADHA, Trifunctional enzyme subunit alpha, mitochondrial (P40939; physiological direction right-to-left; curator inference; PMID:1550553, PMID:8135828, PMID:8163672)
- Mus musculus (Mouse): Hadha, Trifunctional enzyme subunit alpha, mitochondrial (Q8BMS1; physiological direction right-to-left; by similarity)
- Rattus norvegicus (Rat): Hadha, Trifunctional enzyme subunit alpha, mitochondrial (Q64428; physiological direction right-to-left; by similarity)
- Sus scrofa (Pig): HADHA, Trifunctional enzyme subunit alpha, mitochondrial (Q29554; physiological direction right-to-left; by similarity)
